Working model of pyrithione zinc in oral cancer
Anticancer activity of pyrithione zinc in oral cancer cells identified in small molecule screens and xenograft model: Implications for oral cancer therapy. Gunjan Srivastava, et al. Mol Oncol. 2015 Oct;9(8):1720-1735. PMC5528795, F6

Working model of pyrithione zinc in oral cancer. PYZ modulates directly or indirectly the major proteins implicated in oral carcinogenesis, proliferation, invasion, migration, cell cycle progression, apoptosis and metabolism. PYZ induced upregulation of pro‐apoptotic BAX and BAD is indicative of release of cytochrome C from mitochondria which further activates Caspase‐3, Caspase‐9 and PARP, suggesting caspase dependent apoptosis. Treatment with PYZ also downregulated the expression of 14‐3‐3ζ and 14‐3‐3σ proteins, which have been previously shown to be implicated in oral carcinogenesis. PYZ treatment also decreased pAkt levels and downregulated DKK3, β‐catenin, LEF1, TCF1, and its target cyclin D1 and c‐Myc suggesting inhibition of Wnt/β‐catenin signaling pathway. PYZ treatment also downregulated mTOR, GβL, Rictor, and Raptor, suggesting inhibition of the mTOR pathway in PYZ treated oral cancer cells. PYZ inhibited pyruvate levels and PKM2, suggesting inhibition of the metabolic activity in PYZ treated oral cancer cells.

Text mining of the figure suggests these Homo sapiens genes: BAD, BAX, MTOR, RICTOR, CCND1
